Regulon: LeuO regulon
Organism: Edwardsiella tarda EIB202
Source: RegPrecise 3
Regulator type: Transcription factor
Regulation mode: activator
Size: 1 genes in 1 operons
Method: comparative genomics reconstruction; positions are relative to the first gene's start codon
Effector: Guanosine 3',5'-bis(diphosphate)
Regulator family: LysR
Regulator locus tag: ETAE_0623
Regulog: LeuO - Enterobacteriales

Regulated operons:
- leuO. Site: ATTGCCCTTAATTAT at -246 (score 4.7). Genes: leuO (ETAE_0623): Dual transcriptional regulator LeuO, LysR family.
